# cyclic AMP-dependent transcription factor ATF-6 beta
KEGG ortholog K09049
Symbol: ATF6B, CREBL1

Pathways:
* cGMP-PKG signaling pathway (map04022)
* Protein processing in endoplasmic reticulum (map04141)
* PI3K-Akt signaling pathway (map04151)
* Longevity regulating pathway (map04211)
* Adrenergic signaling in cardiomyocytes (map04261)
* TNF signaling pathway (map04668)
* Dopaminergic synapse (map04728)
* Insulin secretion (map04911)
* Estrogen signaling pathway (map04915)
* Thyroid hormone synthesis (map04918)
* Aldosterone synthesis and secretion (map04925)
* Relaxin signaling pathway (map04926)
* Cortisol synthesis and secretion (map04927)
* Parathyroid hormone synthesis, secretion and action (map04928)
* Cushing syndrome (map04934)
* Growth hormone synthesis, secretion and action (map04935)
* Prion disease (map05020)
* Cocaine addiction (map05030)
* Amphetamine addiction (map05031)
* Alcoholism (map05034)
* Hepatitis B (map05161)
* Human cytomegalovirus infection (map05163)
* Human T-cell leukemia virus 1 infection (map05166)
* Viral carcinogenesis (map05203)
* Chemical carcinogenesis - receptor activation (map05207)

Functional classification:
* KEGG Orthology (KO) > Brite Hierarchies > Protein families: genetic information processing > Transcription factors
* Transcription factors > Eukaryotic type > Basic leucine zipper (bZIP) > CREB

Genes in model organisms:
* Homo sapiens (human): ATF6B
* Mus musculus (house mouse): Atf6b
* Rattus norvegicus (rat): Atf6b
* Danio rerio (zebrafish): atf6b

References:
* Min J et al. A novel Creb family gene telomeric of HLA-DRA in the HLA complex. Genomics 30:149-56 (1995) PMID:8586413
* Thuerauf DJ et al. Opposing roles for ATF6alpha and ATF6beta in endoplasmic reticulum stress response gene induction. J Biol Chem 279:21078-84 (2004) doi:10.1074/jbc.M400713200
